A compound

[Properties]
  Formula: C8H7NO2
  Exact mass: 149.0477
  Mol weight: 149.15

[Reactions]
  this compound <=> Hydrogen cyanide + 4-Hydroxybenzaldehyde (R02676, EC 4.1.2.11)
  4-Hydroxyphenylacetonitrile + Oxygen + [Reduced NADPH---hemoprotein reductase] <=> this compound + [Oxidized NADPH---hemoprotein reductase] + H2O (R02708, EC 1.14.14.37)
  UDP-glucose + this compound <=> UDP + Dhurrin (R04296, EC 2.4.1.85)
  (E)-4-Hydroxyphenylacetaldehyde oxime + [Reduced NADPH---hemoprotein reductase] + Oxygen <=> this compound + [Oxidized NADPH---hemoprotein reductase] + 2 H2O (R05728, EC 1.14.14.37)
  Dhurrin + H2O <=> this compound + beta-D-Glucose (R10035, EC 3.2.1.21)

[Pathways]
  Cyanoamino acid metabolism (map00460)
  Metabolic pathways (map01100)
  Biosynthesis of secondary metabolites (map01110)

[Modules]
  Cyanogenic glycoside biosynthesis, tyrosine => dhurrin (M00369)

Name of this compound: (S)-4-Hydroxymandelonitrile
KEGG compound C03742

[Cross-references]
  PubChem: 6505
  PDB-CCD: DHR[PDBj]
  NIKKAJI: J231.681A
